A compound

[Properties]
Formula: C6H4Cl2O
Exact mass: 161.9639
Mol weight: 163.0014

The compound described above: 3,4-Dichlorophenol
KEGG compound C14462

[Cross-references]
CAS: 95-77-2
PubChem: 17395462
ChEBI: 34323
PDB-CCD: 5JD[PDBj]
NIKKAJI: J3.571H
